# Star, steroidogenic acute regulatory protein (Mus musculus)

Lipid-related gene in the LIPID MAPS Proteome Database (LMP002214). Gene ID 20845. UniProt P51557.

Synonyms: AV363654; D8Ertd419e
Map Location: 8 A2 8 14.17 cM
Function: Plays a key role in steroid hormone synthesis by enhancing the metabolism of cholesterol into pregnenolone. Transporter that binds to and transport cholesterol through the intermembrane space of the mitochondrion (Probable). {ECO:0000305}.
Pathway: Steroid metabolism; cholesterol metabolism.
Similarity: Contains 1 START domain. {ECO:0000255 PROSITE- ProRule:PRU00197}.
Subcellular Location: Mitochondrion {ECO:0000269 PubMed:7588255}.
Subunit: May interact with TSPO. {ECO:0000250}.
Tissue Specificity: Expressed within glia and neurons in discrete regions of the brain. {ECO:0000269 PubMed:12486153}.
KEGG pathways: Ovarian steroidogenesis
Reactome pathways: Metabolism of steroid hormones and vitamin D; Pregnenolone biosynthesis
GO function: cholesterol binding (IDA)
GO process: bile acid biosynthetic process (IEA); biphenyl metabolic process (IEA); brain development (IEA); cellular lipid metabolic process (IMP); cellular response to alkaloid (IEA); cellular response to antibiotic (IEA); cellular response to cAMP (IEA); cellular response to cadmium ion (IEA); cellular response to dexamethasone stimulus (IEA); cellular response to epinephrine stimulus (IEA); cellular response to fibroblast growth factor stimulus (IEA); cellular response to follicle-stimulating hormone stimulus (IEA); cellular response to glucose stimulus (IEA); cellular response to growth hormone stimulus (IEA); cellular response to insulin stimulus (IEA); cellular response to interferon-alpha (IEA); cellular response to interferon-gamma (IEA); cellular response to lipopolysaccharide (IEA); cellular response to luteinizing hormone stimulus (IEA); cellular response to transforming growth factor beta stimulus (IEA); cholesterol metabolic process (IEA); circadian sleep/wake cycle, REM sleep (IEA); dibenzo-p-dioxin metabolic process (IEA); diterpenoid metabolic process (IEA); estrogen biosynthetic process (IEA); fractalkine metabolic process (IEA); glucocorticoid metabolic process (IMP); insecticide metabolic process (IEA); intracellular cholesterol transport (IEA); male gonad development (IEA); negative regulation of neuron apoptotic process (IEA); phenol-containing compound metabolic process (IEA); phthalate metabolic process (IEA); positive regulation of gene expression (IEA); positive regulation of neurogenesis (IEA); progesterone biosynthetic process (IEA); regulation of neuronal synaptic plasticity (IEA); regulation of steroid biosynthetic process (IDA); response to activity (IEA); response to corticosterone (IEA); response to drug (IEA); response to estrogen (IEA); response to ethanol (IEA); response to fungicide (IEA); response to herbicide (IEA); response to hydrogen peroxide (IEA); response to ionizing radiation (IEA); response to lead ion (IEA); response to leptin (IEA); response to nicotine (IEA); response to nutrient (IEA); testosterone biosynthetic process (IEA)
GO component: cytosol (IEA); mitochondrial crista (IEA); mitochondrial intermembrane space (IEA); mitochondrion (IDA); neuron projection (IEA); neuronal cell body (IEA)
Domains: START-like domain; START_lipid-bd_dom; Steroidogenic acute regulatory protein-like